ModelSEED model template for mycobacteria. Each reaction is followed by the functional roles that bring it into a model.

NADH + O2 + H+ + p-Cymene <=> H2O + NAD + p-Cumic alcohol (rxn03578; conditional)
NAD + p-Cumic alcohol <=> NADH + H+ + Cuminaldehyde (rxn03547; gapfilling)
H2O + NAD + Cuminaldehyde <=> NADH + 2 H+ + p-Cumate (rxn03550; conditional)
NADH + O2 + H+ + p-Cumate <=> NAD + cis-2,3-Dihydroxy-2,3-dihydro-p-cumate (rxn03561; conditional)
NAD + cis-2,3-Dihydroxy-2,3-dihydro-p-cumate <=> NADH + H+ + 2,3-Dihydroxy-p-cumate (rxn03555; conditional)
O2 + 2,3-Dihydroxy-p-cumate <=> H+ + 2-Hydroxy-3-carboxy-6-oxo-7-methylocta-2,4-dienoate (rxn03562; gapfilling)
H+ + 2-Hydroxy-3-carboxy-6-oxo-7-methylocta-2,4-dienoate <=> CO2 + 2-Hydroxy-6-oxo-7-methylocta-2,4-dienoate (rxn03678; conditional)
H2O + 2-Hydroxy-6-oxo-7-methylocta-2,4-dienoate <=> H+ + Oxopent-4-enoate + Isobutyrate (rxn03665; conditional)
NADH + O2 + H+ + p-Xylene <=> H2O + NAD + 4-Tolylcarbinol (rxn03600; conditional)
NAD + 4-Tolylcarbinol <=> NADH + H+ + p-Tolualdehyde (rxn03594; conditional)
  requires: aryl-alcohol dehydrogenase (EC 1.1.1.90)
H2O + NADP + p-Tolualdehyde <=> NADPH + 2 H+ + Toluate (rxn03601; conditional)
NADH + O2 + H+ + Toluate <=> NAD + 4-Methylcyclohexa-3,5-diene-1,2-cis-diol-1-carboxylic acid (rxn03602; conditional)
NAD + 4-Methylcyclohexa-3,5-diene-1,2-cis-diol-1-carboxylic acid <=> NADH + CO2 + 4-Methylcatechol (rxn03604; conditional)
O2 + 4-Methylcatechol <=> H+ + 2-Hydroxy-5-methyl-cis,cis-muconic semialdehyde (rxn03607; conditional)
  requires: catechol 2,3-dioxygenase (EC 1.13.11.2)
H2O + NAD + 2-Hydroxy-5-methyl-cis,cis-muconic semialdehyde <=> NADH + 2 H+ + 2-Hydroxy-5-methyl-cis,cis-muconate (rxn03654; conditional)
  requires: aminomuconate-semialdehyde dehydrogenase (EC 1.2.1.32)
2-Hydroxy-5-methyl-cis,cis-muconate <=> 2-Oxo-5-methyl-cis-muconate (rxn03690; conditional)
H+ + 2-Oxo-5-methyl-cis-muconate <=> CO2 + 2-Hydroxy-cis-hex-2,4-dienoate (rxn03675; conditional)
H2O + 2-Hydroxy-cis-hex-2,4-dienoate <=> 4-Hydroxy-2-oxohexanoate (rxn04095; conditional)
Pyruvate + Propanal <=> 4-Hydroxy-2-oxohexanoate (rxn03610; conditional)
  requires: 4-hydroxy-2-oxovalerate aldolase (EC 4.1.3.39)
NADH + O2 + H+ + o-Xylene <=> H2O + NAD + 2-Methylbenzyl alcohol (rxn03742; conditional)
NAD + 2-Methylbenzyl alcohol <=> NADH + H+ + o-Tolualdehyde (rxn03650; conditional)
  requires: aryl-alcohol dehydrogenase (EC 1.1.1.90)
H2O + NADP + o-Tolualdehyde <=> NADPH + 2 H+ + o-Toluate (rxn03934; conditional)
NADH + O2 + H+ + o-Toluate <=> NAD + 1,2-Dihydroxy-6-methylcyclohexa-3,5-dienecarboxylate (rxn03728; conditional)
NAD + 1,2-Dihydroxy-6-methylcyclohexa-3,5-dienecarboxylate <=> NADH + CO2 + 3-Methylcatechol (rxn03625; conditional)
O2 + 3-Methylcatechol <=> H+ + 2-Hydroxy-6-oxo-hept-2,4-dienoate (rxn02861; conditional)
  requires: catechol 2,3-dioxygenase (EC 1.13.11.2)
Acetate + H+ + Oxopent-4-enoate <=> H2O + 2-Hydroxy-6-oxo-hept-2,4-dienoate (rxn03486; conditional)
NADH + O2 + H+ + m-Xylene <=> H2O + NAD + 3-methylbenzylalcohol (rxn03743; conditional)
NAD + 3-methylbenzylalcohol <=> NADH + H+ + m-Tolualdehyde (rxn03649; conditional)
  requires: aryl-alcohol dehydrogenase (EC 1.1.1.90)
H2O + NADP + m-Tolualdehyde <=> NADPH + 2 H+ + m-toluate (rxn03935; conditional)
NADH + O2 + H+ + m-toluate <=> NAD + 1,2-Dihydroxy-3-methylcyclohexa-3,5-dienecarboxylate (rxn03936; conditional)
NAD + 1,2-Dihydroxy-3-methylcyclohexa-3,5-dienecarboxylate <=> NADH + CO2 + 3-Methylcatechol (rxn03620; conditional)
NADPH + O2 + H+ + Toluate <=> NADP + 4-Methylcyclohexa-3,5-diene-1,2-cis-diol-1-carboxylic acid (rxn03603; conditional)
NADP + 4-Methylcyclohexa-3,5-diene-1,2-cis-diol-1-carboxylic acid <=> NADPH + CO2 + 4-Methylcatechol (rxn03605; conditional)
H2O + 2-Hydroxy-5-methyl-cis,cis-muconic semialdehyde <=> Formate + H+ + 2-Hydroxy-cis-hex-2,4-dienoate (rxn04096; conditional)

The pathway above is Xylene degradation.